One subsystem of OptFlux repository model iCyc792, a genome-scale metabolic model of an organism that the file does not name: 4 reactions and 3 genes.
The model file names no subsystems; reactions are grouped by the subsystem or pathway that their identifiers have in BiGG, VMH, KEGG or MetaCyc, so a group may be only a fragment of its pathway.

1. butyraldehyde:NAD+ oxidoreductase (CoA-acetylating), EC 1.2.1.10
   NAD + CoA + Butanal <-> NADH + H+ + Butyryl-CoA  (cytosol)
   Genes: PCC7424_3674

2. Acetoacetate:CoA ligase (AMP-forming), EC 6.2.1.16
   H+ + ATP + CoA + Acetoacetate -> PPi + AMP + Acetoacetyl-CoA  (cytosol)
   Genes: PCC7424_4886

3. rxn02527, EC 1.1.1.-
   NADH + H+ + Butanal <-> NAD + n-Butanol  (cytosol)
   Genes: PCC7424_5216

4. rxn02528, EC 1.1.1.-
   H+ + NADPH + Butanal <-> NADP + n-Butanol  (cytosol)
   Genes: PCC7424_5216

Genes: PCC7424_3674, PCC7424_4886, PCC7424_5216

Subsystem: Butanoate metabolism